Fatty acid biosynthesis in Zymomonas mobilis
Subsystem of Zymomonas mobilis ZM4 (BioModels BIOMD0000001088), a genome-scale metabolic model of Zymomonas mobilis. It holds 42 reactions and 11 genes.
The model assigns no subsystems; reactions are grouped by the KEGG pathway of their KEGG reaction, so a group may be only a fragment of its pathway.

- (3R)-3-Hydroxybutanoyl-[acyl-carrier protein]; (R)-3-Hydroxybutanoyl-[acyl-carrier protein] -> H2O;Water + But-2-enoyl-[acyl-carrier protein] in the cytoplasm. 3-hydroxyacyl-[acyl-carrier-protein] dehydratase (EC 4.2.1.59), encoded by Q9X5F5. KEGG R04428; MetaNetX MNXR94886.
- (3R)-3-Hydroxydecanoyl-[acyl-carrier protein]; (R)-3-Hydroxydecanoyl-[acyl-carrier protein] <-> H2O;Water + trans-Dec-2-enoyl-[acp]; trans-Dec-2-enoyl-[acyl-carrier protein]; trans-2-Decenoyl-[acyl-carrier protein]; (2E)-Decenoyl-[acp] in the cytoplasm. 3-hydroxyacyl-[acyl-carrier-protein] dehydratase (EC 4.2.1.59), encoded by Q9X5F5. KEGG R04535; MetaNetX MNXR94876.
- (3R)-3-Hydroxyoctanoyl-[acyl-carrier protein]; (R)-3-Hydroxyoctanoyl-[acyl-carrier protein] <-> H2O;Water + trans-Oct-2-enoyl-[acp]; trans-Oct-2-enoyl-[acyl-carrier protein]; Oct-2-enoyl-[acyl-carrier protein]; 2-Octenoyl-[acyl-carrier protein]; (2E)-Octenoyl-[acp] in the cytoplasm. 3-hydroxyacyl-[acyl-carrier-protein] dehydratase (EC 4.2.1.59), encoded by Q9X5F5. KEGG R04537; MetaNetX MNXR94888.
- (3R)-3-Hydroxypalmitoyl-[acyl-carrier protein]; (R)-3-Hydroxypalmitoyl-[acyl-carrier protein]; (3R)-3-Hydroxyhexadecanoyl-[acyl-carrier protein]; (R)-3-Hydroxyhexadecanoyl-[acyl-carrier protein] <-> H2O;Water + trans-Hexadec-2-enoyl-[acp]; trans-Hexadec-2-enoyl-[acyl-carrier protein]; (2E)-Hexadecenoyl-[acp] in the cytoplasm. 3-hydroxyacyl-[acyl-carrier-protein] dehydratase (EC 4.2.1.59), encoded by Q9X5F5. KEGG R04544; MetaNetX MNXR94881.
- (3R)-3-Hydroxytetradecanoyl-[acyl-carrier protein]; (R)-3-Hydroxytetradecanoyl-[acyl-carrier protein]; beta-Hydroxymyristyl-[acyl-carrier protein]; HMA <-> H2O;Water + trans-Tetradec-2-enoyl-[acp]; trans-Tetradec-2-enoyl-[acyl-carrier protein]; (2E)-Tetradecenoyl-[acp] in the cytoplasm. 3-hydroxyacyl-[acyl-carrier-protein] dehydratase (EC 4.2.1.59), encoded by Q9X5F5. KEGG R04568; MetaNetX MNXR94879.
- (R)-3-Hydroxyhexanoyl-[acp]; (R)-3-Hydroxyhexanoyl-[acyl-carrier protein]; D-3-Hydroxyhexanoyl-[acp]; D-3-Hydroxyhexanoyl-[acyl-carrier protein] <-> H2O;Water + trans-Hex-2-enoyl-[acp]; trans-Hex-2-enoyl-[acyl-carrier protein]; (2E)-Hexenoyl-[acp] in the cytoplasm. 3-hydroxyacyl-[acyl-carrier-protein] dehydratase (EC 4.2.1.59), encoded by Q9X5F5. KEGG R04954; MetaNetX MNXR94887.
- (R)-3-Hydroxydodecanoyl-[acp]; (R)-3-Hydroxydodecanoyl-[acyl-carrier protein]; D-3-Hydroxydodecanoyl-[acp]; D-3-Hydroxydodecanoyl-[acyl-carrier protein] <-> H2O;Water + trans-Dodec-2-enoyl-[acp]; trans-Dodec-2-enoyl-[acyl-carrier protein]; (2E)-Dodecenoyl-[acp] in the cytoplasm. 3-hydroxyacyl-[acyl-carrier-protein] dehydratase (EC 4.2.1.59), encoded by Q9X5F5. KEGG R04965; MetaNetX MNXR94877.
- NAD+; NAD; Nicotinamide adenine dinucleotide; DPN; Diphosphopyridine nucleotide; Nadide; beta-NAD+ + Dodecanoyl-[acyl-carrier protein] <-> NADH; DPNH; Reduced nicotinamide adenine dinucleotide + H+;Hydron + trans-Dodec-2-enoyl-[acp]; trans-Dodec-2-enoyl-[acyl-carrier protein]; (2E)-Dodecenoyl-[acp] in the cytoplasm. enoyl-[acyl-carrier protein] reductase I and II (EC 1.3.1.9), encoded by Q5NLU4 and Q5NLY4. KEGG R04724; MetaNetX MNXR109080.
- NAD+; NAD; Nicotinamide adenine dinucleotide; DPN; Diphosphopyridine nucleotide; Nadide; beta-NAD+ + Butyryl-[acp]; Butyryl-[acyl-carrier protein]; Butanoyl-[acp] <-> NADH; DPNH; Reduced nicotinamide adenine dinucleotide + H+;Hydron + But-2-enoyl-[acyl-carrier protein] in the cytoplasm. enoyl-[acyl-carrier protein] reductase I and II (EC 1.3.1.9), encoded by Q5NLU4 and Q5NLY4. KEGG R04429; MetaNetX MNXR108883.
- NAD+; NAD; Nicotinamide adenine dinucleotide; DPN; Diphosphopyridine nucleotide; Nadide; beta-NAD+ + Hexanoyl-[acp]; Hexanoyl-[acyl-carrier protein] <-> NADH; DPNH; Reduced nicotinamide adenine dinucleotide + H+;Hydron + trans-Hex-2-enoyl-[acp]; trans-Hex-2-enoyl-[acyl-carrier protein]; (2E)-Hexenoyl-[acp] in the cytoplasm. enoyl-[acyl-carrier protein] reductase I and II (EC 1.3.1.9), encoded by Q5NLU4 and Q5NLY4. KEGG R04955; MetaNetX MNXR109246.
- NAD+; NAD; Nicotinamide adenine dinucleotide; DPN; Diphosphopyridine nucleotide; Nadide; beta-NAD+ + Octanoyl-[acp]; Octanoyl-[acyl-carrier protein] <-> NADH; DPNH; Reduced nicotinamide adenine dinucleotide + H+;Hydron + trans-Oct-2-enoyl-[acp]; trans-Oct-2-enoyl-[acyl-carrier protein]; Oct-2-enoyl-[acyl-carrier protein]; 2-Octenoyl-[acyl-carrier protein]; (2E)-Octenoyl-[acp] in the cytoplasm. enoyl-[acyl-carrier protein] reductase I and II (EC 1.3.1.9), encoded by Q5NLU4 and Q5NLY4. KEGG R04958; MetaNetX MNXR109249.
- NAD+; NAD; Nicotinamide adenine dinucleotide; DPN; Diphosphopyridine nucleotide; Nadide; beta-NAD+ + Decanoyl-[acp]; Decanoyl-[acyl-carrier protein] <-> NADH; DPNH; Reduced nicotinamide adenine dinucleotide + H+;Hydron + trans-Dec-2-enoyl-[acp]; trans-Dec-2-enoyl-[acyl-carrier protein]; trans-2-Decenoyl-[acyl-carrier protein]; (2E)-Decenoyl-[acp] in the cytoplasm. enoyl-[acyl-carrier protein] reductase I and II (EC 1.3.1.9), encoded by Q5NLU4 and Q5NLY4. KEGG R04961; MetaNetX MNXR109252.
- NAD+; NAD; Nicotinamide adenine dinucleotide; DPN; Diphosphopyridine nucleotide; Nadide; beta-NAD+ + Tetradecanoyl-[acp]; Tetradecanoyl-[acyl-carrier protein]; Myristoyl-[acyl-carrier protein] <-> NADH; DPNH; Reduced nicotinamide adenine dinucleotide + H+;Hydron + trans-Tetradec-2-enoyl-[acp]; trans-Tetradec-2-enoyl-[acyl-carrier protein]; (2E)-Tetradecenoyl-[acp] in the cytoplasm. enoyl-[acyl-carrier protein] reductase I and II (EC 1.3.1.9), encoded by Q5NLU4 and Q5NLY4. KEGG R04966; MetaNetX MNXR109255.
- NAD+; NAD; Nicotinamide adenine dinucleotide; DPN; Diphosphopyridine nucleotide; Nadide; beta-NAD+ + Hexadecanoyl-[acp]; Hexadecanoyl-[acyl-carrier protein]; Palmitoyl-[acyl-carrier protein] <-> NADH; DPNH; Reduced nicotinamide adenine dinucleotide + H+;Hydron + CMP-2-aminoethylphosphonate;CMPciliatine in the cytoplasm. enoyl-[acyl-carrier protein] reductase I and II (EC 1.3.1.9), encoded by Q5NLU4 and Q5NLY4. KEGG R04969; MetaNetX MNXR109258.
- NADH; DPNH; Reduced nicotinamide adenine dinucleotide + H+;Hydron + (2E)-Octadecenoyl-[acp]; trans-Octadec-2-enoyl-[acp] <-> NAD+; NAD; Nicotinamide adenine dinucleotide; DPN; Diphosphopyridine nucleotide; Nadide; beta-NAD+ + Octadecanoyl-[acyl-carrier protein]; Stearoyl-[acyl-carrier protein] in the cytoplasm. enoyl-[acyl-carrier protein] reductase I and II (EC 1.3.1.9), encoded by Q5NLU4 and Q5NLY4. KEGG R07765; MetaNetX MNXR111353.
- Malonyl-CoA; Malonyl coenzyme A + Acyl-carrier protein; ACP; [Acyl-carrier protein]; Holo-[acyl-carrier protein] <-> CoA; Coenzyme A; CoA-SH + H+;Hydron + Malonyl-[acyl-carrier protein]; Malonyl-[acp] in the cytoplasm. fabD; malonyl CoA-acyl carrier protein transacylase (EC 2.3.1.39), encoded by Q5NN63. KEGG R01626; MetaNetX MNXR101421.
- CoA; Coenzyme A; CoA-SH + Acetyl-[acyl-carrier protein] <-> Acetyl-CoA; Acetyl coenzyme A + H+;Hydron + Acyl-carrier protein; ACP; [Acyl-carrier protein]; Holo-[acyl-carrier protein] in the cytoplasm. acetyl coenzyme A-acyl-carrier-protein transacylase (EC 2.3.1.38), no gene assigned. KEGG R01624; MetaNetX MNXR95376.
- ATP; Adenosine 5'-triphosphate + Acetyl-CoA; Acetyl coenzyme A + HCO3-; Bicarbonate; Hydrogen carbonate; Acid carbonate -> ADP; Adenosine 5'-diphosphate + Orthophosphate; Phosphate; Phosphoric acid; Orthophosphoric acid + Malonyl-CoA; Malonyl coenzyme A in the cytoplasm. acetyl-CoA carboxylase carboxyl transferase subunit alpha AND beta  AND acetyl-CoA carboxylase, biotin carboxylase subunit (EC 6.4.1.2), encoded by Q5NPZ8 and Q5NPY2 and Q5NPK1. KEGG R00742; MetaNetX MNXR95219.
- Acetyl-CoA; Acetyl coenzyme A + H+;Hydron + Malonyl-[acyl-carrier protein]; Malonyl-[acp] -> CoA; Coenzyme A; CoA-SH + CO2; Carbon dioxide + Acetoacetyl-[acp]; Acetoacetyl-[acyl-carrier protein] in the cytoplasm. 3-oxoacyl-[acyl-carrier-protein] synthase III (EC 2.3.1.180), encoded by Q5NL87. KEGG R10707; MetaNetX MNXR100913.
- NADP+; NADP; Nicotinamide adenine dinucleotide phosphate; beta-Nicotinamide adenine dinucleotide phosphate; TPN; Triphosphopyridine nucleotide; beta-NADP+ + (3R)-3-Hydroxybutanoyl-[acyl-carrier protein]; (R)-3-Hydroxybutanoyl-[acyl-carrier protein] <-> NADPH; TPNH; Reduced nicotinamide adenine dinucleotide phosphate + H+;Hydron + Acetoacetyl-[acp]; Acetoacetyl-[acyl-carrier protein] in the cytoplasm. 3-oxoacyl-[acyl-carrier protein] reductase, encoded by Q5NL40 or Q5NN64. KEGG R04533; MetaNetX MNXR94951.
- NADP+; NADP; Nicotinamide adenine dinucleotide phosphate; beta-Nicotinamide adenine dinucleotide phosphate; TPN; Triphosphopyridine nucleotide; beta-NADP+ + Dodecanoyl-[acyl-carrier protein] <-> NADPH; TPNH; Reduced nicotinamide adenine dinucleotide phosphate + H+;Hydron + trans-Dodec-2-enoyl-[acp]; trans-Dodec-2-enoyl-[acyl-carrier protein]; (2E)-Dodecenoyl-[acp] in the cytoplasm. enoyl-[acyl-carrier protein] reductase I (EC 1.3.1.9, 1.3.1.10), encoded by Q5NLU4. KEGG R04725; MetaNetX MNXR109081.
- NADP+; NADP; Nicotinamide adenine dinucleotide phosphate; beta-Nicotinamide adenine dinucleotide phosphate; TPN; Triphosphopyridine nucleotide; beta-NADP+ + Butyryl-[acp]; Butyryl-[acyl-carrier protein]; Butanoyl-[acp] <-> NADPH; TPNH; Reduced nicotinamide adenine dinucleotide phosphate + H+;Hydron + But-2-enoyl-[acyl-carrier protein] in the cytoplasm. enoyl-[acyl-carrier protein] reductase I (EC 1.3.1.9, 1.3.1.10), encoded by Q5NLU4. KEGG R04430; MetaNetX MNXR108884.
- NADP+; NADP; Nicotinamide adenine dinucleotide phosphate; beta-Nicotinamide adenine dinucleotide phosphate; TPN; Triphosphopyridine nucleotide; beta-NADP+ + Hexanoyl-[acp]; Hexanoyl-[acyl-carrier protein] <-> NADPH; TPNH; Reduced nicotinamide adenine dinucleotide phosphate + H+;Hydron + trans-Hex-2-enoyl-[acp]; trans-Hex-2-enoyl-[acyl-carrier protein]; (2E)-Hexenoyl-[acp] in the cytoplasm. enoyl-[acyl-carrier protein] reductase I (EC 1.3.1.9, 1.3.1.10), encoded by Q5NLU4. KEGG R04956; MetaNetX MNXR109247.
- NADP+; NADP; Nicotinamide adenine dinucleotide phosphate; beta-Nicotinamide adenine dinucleotide phosphate; TPN; Triphosphopyridine nucleotide; beta-NADP+ + Octanoyl-[acp]; Octanoyl-[acyl-carrier protein] <-> NADPH; TPNH; Reduced nicotinamide adenine dinucleotide phosphate + H+;Hydron + trans-Oct-2-enoyl-[acp]; trans-Oct-2-enoyl-[acyl-carrier protein]; Oct-2-enoyl-[acyl-carrier protein]; 2-Octenoyl-[acyl-carrier protein]; (2E)-Octenoyl-[acp] in the cytoplasm. enoyl-[acyl-carrier protein] reductase I (EC 1.3.1.9, 1.3.1.10), encoded by Q5NLU4. KEGG R04959; MetaNetX MNXR109250.
- NADP+; NADP; Nicotinamide adenine dinucleotide phosphate; beta-Nicotinamide adenine dinucleotide phosphate; TPN; Triphosphopyridine nucleotide; beta-NADP+ + Decanoyl-[acp]; Decanoyl-[acyl-carrier protein] <-> NADPH; TPNH; Reduced nicotinamide adenine dinucleotide phosphate + H+;Hydron + trans-Dec-2-enoyl-[acp]; trans-Dec-2-enoyl-[acyl-carrier protein]; trans-2-Decenoyl-[acyl-carrier protein]; (2E)-Decenoyl-[acp] in the cytoplasm. enoyl-[acyl-carrier protein] reductase I (EC 1.3.1.9, 1.3.1.10), encoded by Q5NLU4. KEGG R04962; MetaNetX MNXR109253.
- NADP+; NADP; Nicotinamide adenine dinucleotide phosphate; beta-Nicotinamide adenine dinucleotide phosphate; TPN; Triphosphopyridine nucleotide; beta-NADP+ + Tetradecanoyl-[acp]; Tetradecanoyl-[acyl-carrier protein]; Myristoyl-[acyl-carrier protein] <-> NADPH; TPNH; Reduced nicotinamide adenine dinucleotide phosphate + H+;Hydron + trans-Tetradec-2-enoyl-[acp]; trans-Tetradec-2-enoyl-[acyl-carrier protein]; (2E)-Tetradecenoyl-[acp] in the cytoplasm. enoyl-[acyl-carrier protein] reductase I (EC 1.3.1.9, 1.3.1.10), encoded by Q5NLU4. KEGG R04967; MetaNetX MNXR109256.
- NADP+; NADP; Nicotinamide adenine dinucleotide phosphate; beta-Nicotinamide adenine dinucleotide phosphate; TPN; Triphosphopyridine nucleotide; beta-NADP+ + Hexadecanoyl-[acp]; Hexadecanoyl-[acyl-carrier protein]; Palmitoyl-[acyl-carrier protein] <-> NADPH; TPNH; Reduced nicotinamide adenine dinucleotide phosphate + H+;Hydron + CMP-2-aminoethylphosphonate;CMPciliatine in the cytoplasm. enoyl-[acyl-carrier protein] reductase I (EC 1.3.1.9, 1.3.1.10), encoded by Q5NLU4. KEGG R04970; MetaNetX MNXR109259.
- NADP+; NADP; Nicotinamide adenine dinucleotide phosphate; beta-Nicotinamide adenine dinucleotide phosphate; TPN; Triphosphopyridine nucleotide; beta-NADP+ + (3R)-3-Hydroxydecanoyl-[acyl-carrier protein]; (R)-3-Hydroxydecanoyl-[acyl-carrier protein] <-> NADPH; TPNH; Reduced nicotinamide adenine dinucleotide phosphate + H+;Hydron + 3-Oxodecanoyl-[acp]; 3-Oxodecanoyl-[acyl-carrier protein] in the cytoplasm. 3-oxoacyl-[acyl-carrier protein] reductase, encoded by Q5NL40 or Q5NN64. KEGG R04534; MetaNetX MNXR94941.
- NADP+; NADP; Nicotinamide adenine dinucleotide phosphate; beta-Nicotinamide adenine dinucleotide phosphate; TPN; Triphosphopyridine nucleotide; beta-NADP+ + (3R)-3-Hydroxyoctanoyl-[acyl-carrier protein]; (R)-3-Hydroxyoctanoyl-[acyl-carrier protein] <-> NADPH; TPNH; Reduced nicotinamide adenine dinucleotide phosphate + H+;Hydron + 3-Oxooctanoyl-[acp]; 3-Oxooctanoyl-[acyl-carrier protein] in the cytoplasm. 3-oxoacyl-[acyl-carrier protein] reductase, encoded by Q5NL40 or Q5NN64. KEGG R04536; MetaNetX MNXR94953.
- NADP+; NADP; Nicotinamide adenine dinucleotide phosphate; beta-Nicotinamide adenine dinucleotide phosphate; TPN; Triphosphopyridine nucleotide; beta-NADP+ + (3R)-3-Hydroxypalmitoyl-[acyl-carrier protein]; (R)-3-Hydroxypalmitoyl-[acyl-carrier protein]; (3R)-3-Hydroxyhexadecanoyl-[acyl-carrier protein]; (R)-3-Hydroxyhexadecanoyl-[acyl-carrier protein] <-> NADPH; TPNH; Reduced nicotinamide adenine dinucleotide phosphate + H+;Hydron + 3-Oxohexadecanoyl-[acp]; 3-Oxohexadecanoyl-[acyl-carrier protein] in the cytoplasm. 3-oxoacyl-[acyl-carrier protein] reductase, encoded by Q5NL40 or Q5NN64. KEGG R04543; MetaNetX MNXR94946.
- NADP+; NADP; Nicotinamide adenine dinucleotide phosphate; beta-Nicotinamide adenine dinucleotide phosphate; TPN; Triphosphopyridine nucleotide; beta-NADP+ + (3R)-3-Hydroxytetradecanoyl-[acyl-carrier protein]; (R)-3-Hydroxytetradecanoyl-[acyl-carrier protein]; beta-Hydroxymyristyl-[acyl-carrier protein]; HMA <-> NADPH; TPNH; Reduced nicotinamide adenine dinucleotide phosphate + H+;Hydron + 3-Oxotetradecanoyl-[acp]; 3-Oxotetradecanoyl-[acyl-carrier protein] in the cytoplasm. 3-oxoacyl-[acyl-carrier protein] reductase, encoded by Q5NL40 or Q5NN64. KEGG R04566; MetaNetX MNXR94944.
- NADP+; NADP; Nicotinamide adenine dinucleotide phosphate; beta-Nicotinamide adenine dinucleotide phosphate; TPN; Triphosphopyridine nucleotide; beta-NADP+ + (R)-3-Hydroxyhexanoyl-[acp]; (R)-3-Hydroxyhexanoyl-[acyl-carrier protein]; D-3-Hydroxyhexanoyl-[acp]; D-3-Hydroxyhexanoyl-[acyl-carrier protein] <-> NADPH; TPNH; Reduced nicotinamide adenine dinucleotide phosphate + H+;Hydron + 3-Oxohexanoyl-[acp]; 3-Oxohexanoyl-[acyl-carrier protein] in the cytoplasm. 3-oxoacyl-[acyl-carrier protein] reductase, encoded by Q5NL40 or Q5NN64. KEGG R04953; MetaNetX MNXR94952.
- NADP+; NADP; Nicotinamide adenine dinucleotide phosphate; beta-Nicotinamide adenine dinucleotide phosphate; TPN; Triphosphopyridine nucleotide; beta-NADP+ + (R)-3-Hydroxydodecanoyl-[acp]; (R)-3-Hydroxydodecanoyl-[acyl-carrier protein]; D-3-Hydroxydodecanoyl-[acp]; D-3-Hydroxydodecanoyl-[acyl-carrier protein] <-> NADPH; TPNH; Reduced nicotinamide adenine dinucleotide phosphate + H+;Hydron + 3-Oxododecanoyl-[acp]; 3-Oxododecanoyl-[acyl-carrier protein] in the cytoplasm. 3-oxoacyl-[acyl-carrier protein] reductase, encoded by Q5NL40 or Q5NN64. KEGG R04964; MetaNetX MNXR94942.
- NADPH; TPNH; Reduced nicotinamide adenine dinucleotide phosphate + H+;Hydron + 3-Oxostearoyl-[acp]; 3-Oxooctadecanoyl-[acp]; beta-Ketostearoyl-[acp]; 3-Ketostearoyl-[acp] <-> NADP+; NADP; Nicotinamide adenine dinucleotide phosphate; beta-Nicotinamide adenine dinucleotide phosphate; TPN; Triphosphopyridine nucleotide; beta-NADP+ + (R)-3-Hydroxyoctadecanoyl-[acp]; (R)-3-Hydroxyoctadecanoyl-[acyl-carrier protein]; (R)-3-Hydroxystearoyl-[acp]; (R)-3-Hydroxystearoyl-[acyl-carrier protein] in the cytoplasm. 3-oxoacyl-[acyl-carrier protein] reductase, encoded by Q5NL40 or Q5NN64. KEGG R07763; MetaNetX MNXR135634.
- H+;Hydron + Malonyl-[acyl-carrier protein]; Malonyl-[acp] + Dodecanoyl-[acyl-carrier protein] -> CO2; Carbon dioxide + Acyl-carrier protein; ACP; [Acyl-carrier protein]; Holo-[acyl-carrier protein] + 3-Oxotetradecanoyl-[acp]; 3-Oxotetradecanoyl-[acyl-carrier protein] in the cytoplasm. 3-oxoacyl-[acyl-carrier-protein] synthase II (EC 2.3.1.179), encoded by Q5NN08. KEGG R04726; MetaNetX MNXR109082.
- H+;Hydron + Malonyl-[acyl-carrier protein]; Malonyl-[acp] + Butyryl-[acp]; Butyryl-[acyl-carrier protein]; Butanoyl-[acp] -> CO2; Carbon dioxide + Acyl-carrier protein; ACP; [Acyl-carrier protein]; Holo-[acyl-carrier protein] + 3-Oxohexanoyl-[acp]; 3-Oxohexanoyl-[acyl-carrier protein] in the cytoplasm. 3-oxoacyl-[acyl-carrier-protein] synthase II (EC 2.3.1.179), encoded by Q5NN08. KEGG R04952; MetaNetX MNXR109245.
- H+;Hydron + Malonyl-[acyl-carrier protein]; Malonyl-[acp] + Hexanoyl-[acp]; Hexanoyl-[acyl-carrier protein] -> CO2; Carbon dioxide + Acyl-carrier protein; ACP; [Acyl-carrier protein]; Holo-[acyl-carrier protein] + 3-Oxooctanoyl-[acp]; 3-Oxooctanoyl-[acyl-carrier protein] in the cytoplasm. 3-oxoacyl-[acyl-carrier-protein] synthase II (EC 2.3.1.179), encoded by Q5NN08. KEGG R04957; MetaNetX MNXR109248.
- H+;Hydron + Malonyl-[acyl-carrier protein]; Malonyl-[acp] + Octanoyl-[acp]; Octanoyl-[acyl-carrier protein] -> CO2; Carbon dioxide + Acyl-carrier protein; ACP; [Acyl-carrier protein]; Holo-[acyl-carrier protein] + 3-Oxodecanoyl-[acp]; 3-Oxodecanoyl-[acyl-carrier protein] in the cytoplasm. 3-oxoacyl-[acyl-carrier-protein] synthase II (EC 2.3.1.179), encoded by Q5NN08. KEGG R04960; MetaNetX MNXR109251.
- H+;Hydron + Malonyl-[acyl-carrier protein]; Malonyl-[acp] + Decanoyl-[acp]; Decanoyl-[acyl-carrier protein] -> CO2; Carbon dioxide + Acyl-carrier protein; ACP; [Acyl-carrier protein]; Holo-[acyl-carrier protein] + 3-Oxododecanoyl-[acp]; 3-Oxododecanoyl-[acyl-carrier protein] in the cytoplasm. 3-oxoacyl-[acyl-carrier-protein] synthase II (EC 2.3.1.179), encoded by Q5NN08. KEGG R04963; MetaNetX MNXR109254.
- H+;Hydron + Malonyl-[acyl-carrier protein]; Malonyl-[acp] + Tetradecanoyl-[acp]; Tetradecanoyl-[acyl-carrier protein]; Myristoyl-[acyl-carrier protein] -> CO2; Carbon dioxide + Acyl-carrier protein; ACP; [Acyl-carrier protein]; Holo-[acyl-carrier protein] + 3-Oxohexadecanoyl-[acp]; 3-Oxohexadecanoyl-[acyl-carrier protein] in the cytoplasm. 3-oxoacyl-[acyl-carrier-protein] synthase II (EC 2.3.1.179), encoded by Q5NN08. KEGG R04968; MetaNetX MNXR109257.
- H+;Hydron + Malonyl-[acyl-carrier protein]; Malonyl-[acp] + Hexadecanoyl-[acp]; Hexadecanoyl-[acyl-carrier protein]; Palmitoyl-[acyl-carrier protein] -> CO2; Carbon dioxide + Acyl-carrier protein; ACP; [Acyl-carrier protein]; Holo-[acyl-carrier protein] + 3-Oxostearoyl-[acp]; 3-Oxooctadecanoyl-[acp]; beta-Ketostearoyl-[acp]; 3-Ketostearoyl-[acp] in the cytoplasm. 3-oxoacyl-[acyl-carrier-protein] synthase II (EC 2.3.1.179), encoded by Q5NN08. KEGG R07762; MetaNetX MNXR111351.
- Malonyl-[acyl-carrier protein]; Malonyl-[acp] + Acetyl-[acyl-carrier protein] -> CO2; Carbon dioxide + Acyl-carrier protein; ACP; [Acyl-carrier protein]; Holo-[acyl-carrier protein] + Acetoacetyl-[acp]; Acetoacetyl-[acyl-carrier protein] in the cytoplasm. 3-oxoacyl-[acyl-carrier-protein] synthase II (EC 2.3.1.179), encoded by Q5NN08. KEGG R04355; MetaNetX MNXR100912.

Genes: Q5NPZ8, Q5NPY2, Q5NPK1, Q5NN63, Q5NL87, Q9X5F5, Q5NLU4, Q5NLY4, Q5NN08, Q5NL40, Q5NN64